Relations between molecules in a Homo sapiens pathway from PANTHER.
Pathway Commons derived these pairs by rule from the database's reactions. Any PMIDs belong to those reactions, and may not test the pair.

- GTP(4-) affects ARPC1A, ARPC1B, ARPC2, ARPC3, ARPC4, ARPC5, DIAPH1, DIAPH2, PAK1, PAK2, PAK3, PAK4, PAK5, PAK6, ROCK1, ROCK2, WASL.
- ARHGAP1 changes the state of CDC42 [PMID 7479768, 7673236, 8021274, 8537347, 8649427, 9268338 and 61 more]; RAC1 [PMID 1903516, 7479768, 7673236, 7835339, 8021274, 8288572 and 72 more]; RAC2 [PMID 7479768, 16777452, 17765681, 27481945, 31871319]; RHOC [PMID 7721814, 11207612, 15107133, 16112081, 16776779, 16777452 and 13 more]; RHOU.
- ARHGAP8 changes the state of CDC42, RAC1, RAC2, RHOC, RHOU.
- ARHGEF1 changes the state of CDC42, RAC2, RHOU; RAC1 [PMID 11756498]; RHOC [PMID 7721814, 8276860, 8810315, 9308960, 12101119, 12220504 and 12 more].
- Each of ARPC1A, ARPC1B, ARPC2, ARPC3, ARPC4, ARPC5, ENAH, VASP, WASL changes the state of ACTA1, ACTA2, ACTB, ACTBL2, ACTC1, ACTG1, ACTG2, PFN1, PFN2, PFN3.
- CDC42 changes the state of ARPC1A, ARPC1B, ARPC2, ARPC3, ARPC4, ARPC5, PAK5, PAK6; PAK1 [PMID 8107774, 10559936, 10793146, 10975528, 11278486, 11804587 and 11 more]; PAK2 [PMID 10075701, 10975528, 11278486, 11804587, 12215529, 16204230 and 5 more]; PAK3 [PMID 10975528, 11278486, 11804587, 16204230, 21098037]; PAK4 [PMID 9822598, 18319301, 19435802]; WASL [PMID 8625410, 8643625, 10219243, 10995437, 15788770].
- CFL1 changes the state of ACTA1 [PMID 10428028, 12034774, 12429848, 12732141, 17588931, 18025109]; ACTA2, ACTB, ACTBL2, ACTC1, ACTG1, ACTG2.
- Each of CFL2, MYH1, MYH10, MYH11, MYH13, MYH14, MYH2, MYH3, MYH4, MYH6, MYH7, MYH7B, MYH8 changes the state of ACTA1, ACTA2, ACTB, ACTBL2, ACTC1, ACTG1, ACTG2.
- Each of DIAPH1, DIAPH2, STMN1, STMN4 changes the state of TUBB, TUBB1, TUBB2A, TUBB2B, TUBB3, TUBB4A, TUBB4B, TUBB6, TUBB8.
- LIMK1 changes the state of CFL1 [PMID 8824278, 10436159, 10559936, 10613909, 10644754, 11018042 and 111 more].
- Each of MYH9, MYO3A, MYO3B changes the state of ACTA1, ACTB, ACTBL2, ACTC1, ACTG1; ACTA2, ACTG2 [PMID 1930128, 11457814].
- MYLK changes the state of MYH10, MYH11, MYH14, MYH9 [PMID 2966156, 3079756, 3839510, 8702756, 9619630, 12185584 and 3 more].
- RAC1 changes the state of ARPC1A, ARPC1B, ARPC2, ARPC3, ARPC4, ARPC5, PAK4, PAK5, PAK6; PAK1 [PMID 8107774, 9764820, 10075701, 10559936, 10791986, 10793146 and 23 more]; PAK2 [PMID 7744004, 9535855, 10075701, 10975528, 11278486, 11804587 and 6 more]; PAK3 [PMID 10075701, 10975528, 11278486, 11804587, 12676796, 15800193 and 2 more]; WASL [PMID 20332103].
- Each of RAC2, RHOU changes the state of ARPC1A, ARPC1B, ARPC2, ARPC3, ARPC4, ARPC5, PAK1, PAK2, PAK3, PAK4, PAK5, PAK6, WASL.
- RHOC changes the state of DIAPH1, DIAPH2, ROCK2; ROCK1 [PMID 11779461, 15121866, 15247219, 15509575, 17459003].
- ROCK1 changes the state of LIMK1 [PMID 10559936, 10652353, 11018042, 11784854, 12034774, 12123613 and 21 more]; MYLK, MYLK2, MYLK3.
- ROCK2 changes the state of LIMK1 [PMID 10652353, 11018042, 12034774, 12123613, 12778124, 15866889 and 1 more]; MYLK, MYLK2, MYLK3.
- LIMK1 controls phosphorylation of CFL1 [PMID 8824278, 10436159, 10559936, 10613909, 10644754, 11018042 and 110 more]; CFL2.
- Each of MYLK, MYLK2, MYLK3 controls phosphorylation of MYH1, MYH10, MYH11, MYH13, MYH14, MYH2, MYH3, MYH4, MYH6, MYH7, MYH7B, MYH8, MYH9, MYO3A, MYO3B.
- PAK1 controls phosphorylation of LIMK1 [PMID 10559936, 10652353, 11276226, 11784854, 15660133, 16219803 and 18 more]; STMN1 [PMID 1737801, 7775478, 7925472, 8125092, 8144611, 8245003 and 112 more]; STMN4.
- Each of PAK2, PAK3 controls phosphorylation of LIMK1 [PMID 10559936, 11276226]; STMN1, STMN4.
- Each of PAK4, PAK6 controls phosphorylation of LIMK1 [PMID 10559936, 10652353, 11784854, 15660133, 16219803, 16641196 and 16 more]; STMN1, STMN4.
- PAK5 controls phosphorylation of LIMK1, STMN1, STMN4.
- ROCK1 controls phosphorylation of LIMK1 [PMID 10559936, 10652353, 11018042, 11784854, 12123613, 12778124 and 19 more].
- ROCK2 controls phosphorylation of LIMK1 [PMID 10652353, 11018042, 12123613, 12778124, 16219803].
- SSH1 controls phosphorylation of CFL1 [PMID 16230460]; CFL2.
- Found in complexes with one another: ACTA1, PFN1.
- Found in complexes with one another: ACTA2, PFN1.
- Found in complexes with one another: ACTB, PFN1.
- Found in complexes with one another: ACTBL2, PFN1.
- Found in complexes with one another: ACTC1, PFN1.
- Found in complexes with one another: ACTG1, PFN1 [PMID 9463375].
- Found in complexes with one another: ACTG2, PFN1.
- Found in complexes with one another: ACTA1, PFN2.
- Found in complexes with one another: ACTA2, PFN2.
- Found in complexes with one another: ACTB, PFN2 [PMID 9463375].
- Found in complexes with one another: ACTBL2, PFN2.
- Found in complexes with one another: ACTC1, PFN2.
- Found in complexes with one another: ACTG1, PFN2.
- Found in complexes with one another: ACTG2, PFN2.
- Found in complexes with one another: ACTA1, PFN3.
- Found in complexes with one another: ACTA2, PFN3.
- Found in complexes with one another: ACTB, PFN3.
- Found in complexes with one another: ACTBL2, PFN3.
- Found in complexes with one another: ACTC1, PFN3.
- Found in complexes with one another: ACTG1, PFN3.
- Found in complexes with one another: ACTG2, PFN3.
- Found in complexes with one another: ARPC1A, WASL.
- Found in complexes with one another: ARPC1B, WASL.
- Found in complexes with one another: ARPC2, WASL.
- Found in complexes with one another: ARPC3, WASL.
- Found in complexes with one another: ARPC4, WASL.
- Found in complexes with one another: ARPC5, WASL.

Genes (70): ACTA1, ACTA2, ACTB, ACTBL2, ACTC1, ACTG1, ACTG2, ARHGAP1, ARHGAP8, ARHGEF1, ARPC1A, ARPC1B, ARPC2, ARPC3, ARPC4, ARPC5, CDC42, CFL1, CFL2, DIAPH1, DIAPH2, ENAH, LIMK1, MYH1, MYH10, MYH11, MYH13, MYH14, MYH2, MYH3, MYH4, MYH6, MYH7, MYH7B, MYH8, MYH9, MYLK, MYLK2, MYLK3, MYO3A, MYO3B, PAK1, PAK2, PAK3, PAK4, PAK5, PAK6, PFN1, PFN2, PFN3, RAC1, RAC2, RHOC, RHOU, ROCK1, ROCK2, SSH1, STMN1, STMN4, TUBB, TUBB1, TUBB2A, TUBB2B, TUBB3, TUBB4A, TUBB4B, TUBB6, TUBB8, VASP, WASL
Small molecules (1): GTP(4-)

Pathway: Cytoskeletal regulation by Rho GTPase